Valine, leucine and isoleucine biosynthesis; rn00620 Pyruvate metabolism; rn01100 Metabolic pathways; rn01110 Biosynthesis of secondary metabolites; rn01210 2-Oxocarboxylic acid metabolism; rn01230 Biosynthesis of amino acids in Acinetobacter baumannii ATCC 19606 = CIP 70.34 = JCM 6841
Subsystem of Curated model of A. baumannii ATCC 19606 (BioModels MODEL2406250008), a genome-scale metabolic model of Acinetobacter baumannii ATCC 19606 = CIP 70.34 = JCM 6841. It holds 1 reaction and 1 gene.

1. acetyl-CoA:3-methyl-2-oxobutanoate C-acetyltransferase (thioester-hydrolysing, carboxymethyl-forming), EC 2.3.3.13
   alpha-Isopropylmalate + CoA <=> Acetyl-CoA + 3-Methyl-2-oxobutanoic acid + H2O  (cytoplasm)
   Genes: PROKKA_00644